Functional roles, each with the reactions it catalyses.

Cytochrome c oxidase subunit CcoN (EC 1.9.3.1)
  rxn00058: O2 + 4 Cytochrome c2+ <=> 2 H2O + 4 Cytochrome c3+
Cytochrome c oxidase subunit CcoO (EC 1.9.3.1)
  rxn00058: O2 + 4 Cytochrome c2+ <=> 2 H2O + 4 Cytochrome c3+
Cytochrome c oxidase subunit CcoP (EC 1.9.3.1)
  rxn00058: O2 + 4 Cytochrome c2+ <=> 2 H2O + 4 Cytochrome c3+
Cytochrome c oxidase subunit CcoQ (EC 1.9.3.1)
  rxn00058: O2 + 4 Cytochrome c2+ <=> 2 H2O + 4 Cytochrome c3+

Name of this SEED subsystem: Biogenesis of cbb3-type cytochrome c oxidases
Class: Respiration